General principle of the HSV-TK suicide gene system
Recent Advances in Preclinical Research Using PAMAM Dendrimers for Cancer Gene Therapy. Piotr Tarach, et al. Int J Mol Sci. 2021 Mar;22(6):2912. PMC7999260, F4

General principle of the HSV-TK suicide gene system. (A) The HSV-TK/prodrug-system-induced cytotoxicity and apoptosis in tumor cell. (I) The HSV-1 TK gene coding for thymidine kinase is delivered to the target cell. The expression of HSV-1 thymidine kinase and cellular kinases allows a prodrug (GCV) to be activated as the toxic drug (GCV-TP) in the cell and damage the DNA of the target cell. (II) Gene therapy induces endogenous apoptosis by activating p53 signaling pathway in the target cell. (III) Gene therapy induces exogenous apoptosis. (B) The bystander effect induces the death of adjacent cells. With the permission of [].

Automatic matches of the figure's words to Homo sapiens gene names (unchecked): TNF, FADD, ATM
